Relations of Homo sapiens IMP(2-) in Recon X, through Pathway Commons
These relations were computed from reaction records, so a cited paper may support only one of the underlying steps.

IMP(2-) is produced from 5-O-phosphonato-alpha-D-ribofuranosyl diphosphate(5-) [PMID 3008106, 6300847, 6853490]; 5-formamido-1-(5-phospho-D-ribosyl)imidazole-4-carboxamide(2-) [PMID 8567683, 9378707, 11096114, 11948179, 14966129, 18388293]; IDP(3-) [PMID 10681547, 10948193, 11041856, 12234496, 12600208, 14529283 and 4 more]; ITP(3-) [PMID 11278832]; adenosine 5'-monophosphate [PMID 1400401, 2345176]; guanosine 5'-monophosphate(2-) [PMID 218932, 8188226, 12009299, 12669231, 16359702]; hypoxanthine [PMID 3008106, 6300847, 6853490]; inosine.
IMP(2-) is used to produce 5'-xanthylate(2-) [PMID 7903306, 16464785]; 5-formamido-1-(5-phospho-D-ribosyl)imidazole-4-carboxamide(2-) [PMID 9378707, 11948179, 14966129]; N(6)-(1,2-dicarboxylatoethyl)-AMP(4-) [PMID 1592113, 15786719]; guanosine 5'-monophosphate(2-) [PMID 12009299, 12669231]; inosine [PMID 1383219, 1637327, 2129526, 2157703, 2159925, 2344353 and 12 more].
IMP(2-) reacts with L-aspartate(1-) [PMID 1592113, 15786719]; ammonium [PMID 12009299, 12669231].